RAF proto-oncogene serine/threonine-protein kinase (RAF1, UniProt P04049)

Organism: Homo sapiens
Cofactors: 2 Zinc
EC: 2.7.11.1

Function
Involved in the transduction of mitogenic signals from the cell membrane to the nucleus. Part of the Ras-dependent signaling pathway from receptors to the nucleus. Protects cells from apoptosis mediated by STK3

Reactions it takes part in
GTPase NRas + GTPase HRas + GTPase KRas => RAF proto-oncogene serine/threonine-protein kinase
RAF proto-oncogene serine/threonine-protein kinase => Dual specificity mitogen-activated protein kinase kinase
GTPase HRas with GTP + RAF proto-oncogene serine/threonine-protein kinase => RAF proto-oncogene serine/threonine-protein kinase recruited by GTPase HRas
RAF proto-oncogene serine/threonine-protein kinase => RAF proto-oncogene serine/threonine-protein kinase

Regulation
GTPase HRas with GTP activates (+) RAF proto-oncogene serine/threonine-protein kinase
RAF proto-oncogene serine/threonine-protein kinase activates (+) Mitogen-activated protein kinase 1
RAF proto-oncogene serine/threonine-protein kinase activates (+) Mitogen-activated protein kinase 3
RAF proto-oncogene serine/threonine-protein kinase activates (+) Active Dual specificity mitogen-activated protein kinase kinase 1
GTPase HRas activates (+) RAF proto-oncogene serine/threonine-protein kinase
Protein kinase C complex activates (+) [RAF proto-oncogene serine/threonine-protein kinase:Phosphate]
GTPase HRas activates (+) [RAF proto-oncogene serine/threonine-protein kinase:Phosphate]
[RAF proto-oncogene serine/threonine-protein kinase:Phosphate] activates (+) [Active Dual specificity mitogen-activated protein kinase kinase 1:Phosphate]
[RAF proto-oncogene serine/threonine-protein kinase:Phosphate] activates (+) [Dual specificity mitogen-activated protein kinase kinase 1:Phosphate]
RAF proto-oncogene serine/threonine-protein kinase activates (+) Dual specificity mitogen-activated protein kinase kinase 1